MNXR177837: cis,cis-delta19,37-3-oxo-C56:2-[acyl-carrier protein] synthase

Reaction: a cis,cis-delta17,35-C54:2-[acp] (MNXM11035) + Malonyl-acyl-carrierprotein- (MNXM731940) = a cis,cis-delta19,37-3-oxo-C56:2-[acp] (MNXM11040) + CO2 (MNXM13) + Holo-ACP-Synthases (MNXM527166)
Not balanced or not checked.
Compounds:
- a cis,cis-delta17,35-C54:2-[acp] (MNXM11035; metacycM:cis-cis-D17-35-C54-2-ACPs), C68H127N3O9PS*2, charge -1, SMILES [*]N[C@@H](COP(=O)([O-])OCC(C)(C)[C@@H](O)C(=O)NCCC(=O)NCCSC(=O)CCCCCCCCCCCCCCC/C=C\CCCCCCCCCCCCCCCC/C=C\CCCCCCCCCCCCCCCCCC)C([*])=O
- Malonyl-acyl-carrierprotein- (MNXM731940; seedM:cpd11492)
- a cis,cis-delta19,37-3-oxo-C56:2-[acp] (MNXM11040; metacycM:cis-cis-D19-37-3-oxo-C56-2-ACPs), C70H129N3O10PS*2, charge -1, SMILES [*]N[C@@H](COP(=O)([O-])OCC(C)(C)[C@@H](O)C(=O)NCCC(=O)NCCSC(=O)CC(=O)CCCCCCCCCCCCCCC/C=C\CCCCCCCCCCCCCCCC/C=C\CCCCCCCCCCCCCCCCCC)C([*])=O
- CO2 (MNXM13; chebi:16526), CO2, charge 0, SMILES O=C=O
- Holo-ACP-Synthases (MNXM527166; seedM:cpd27255)
EC numbers: 2.3.1.179 (beta-ketoacyl-[acyl-carrier-protein] synthase II)

The same reaction in each source database:
- ModelSEED rxn26641 (cis,cis-delta19,37-3-oxo-C56:2-[acyl-carrier protein] synthase; RXN1G-374.c): Malonyl-acyl-carrierprotein- + a cis,cis-delta17,35-C54:2-[acp] = CO2 + Holo-ACP-Synthases + a cis,cis-delta19,37-3-oxo-C56:2-[acp]
